Organism: Mus musculus

Ligands in cell-cell communication lists:
- H2-K1|H2-D1|H2-Q4|H2-Q7|H2-Q10: listed by Baccin 2020; membrane ligand; curators' verdict: correct; KEGG map 04650

Receptor: Klra8
Protein name: Killer cell lectin-like receptor 8